Wnt signaling pathway
Organism: Bos taurus. WikiPathways WP1016.
This pathway was inferred from Homo sapiens pathway WP428 with a 98.0% conversion rate.
Classified as: Wnt signaling pathway

Wnt proteins are secreted morphogens that are required for basic developmental processes, such as cell-fate specification, progenitor-cell proliferation and the control of asymmetric cell division, in many different species and organs. There are at least three different Wnt pathways: the canonical pathway, the planar cell polarity (PCP) pathway and the Wnt/Ca2+ pathway. In the canonical Wnt pathway, the major effect of Wnt ligand binding to its receptor is the stabilization of cytoplasmic beta-catenin through inhibition of the bea-catenin degradation complex. Beta-catenin is then free to enter the nucleus and activate Wnt-regulated genes through its interaction with TCF (T-cell factor) family transcription factors and concomitant recruitment of coactivators. Planar cell polarity (PCP) signaling leads to the activation of the small GTPases RHOA (RAS homologue gene-family member A) and RAC1, which activate the stress kinase JNK (Jun N-terminal kinase) and ROCK (RHO-associated coiled-coil-containing protein kinase 1) and leads to remodelling of the cytoskeleton and changes in cell adhesion and motility. WNT-Ca2+ signalling is mediated through G proteins and phospholipases and leads to transient increases in cytoplasmic free calcium that subsequently activate the kinase PKC (protein kinase C) and CAMKII (calcium calmodulin mediated kinase II) and the phosphatase calcineurin.

Source: KEGG.

Steps of the pathway (the order is not curated; it follows the arrows of the diagram):
1. (FZD3, SFRP4, FZD6, FZD5) leads to (DVL3, DVL2, DVL1) (dashed line)
2. (DVL3, DVL2, DVL1) leads to Cytoskeleton (dashed line)
3. (DVL3, DVL2, DVL1) leads to RHOA:RAC1 complex
4. (DVL3, DVL2, DVL1) leads to PPP2R5C:PPP2R5E complex (dashed line)
5. (DVL3, DVL2, DVL1) leads to FRAT1 (dashed line)
6. (DVL3, DVL2, DVL1) inhibits AXIN1
7. RHOA:RAC1 complex leads to (MAPK9, MAPK10)
8. (MAPK9, MAPK10) leads to [Apoptosis]
9. PPP2R5C:PPP2R5E complex inhibits AXIN1
10. AXIN1 <-> GSK3B (inhibited by FRAT1)
11. LDLR leads to (DVL3, DVL2, DVL1) (dashed line)
12. FZD6 leads to (PRKCB, PRKCH, PRKD1, PRKCA, PRKCE, PRKCG, PRKCQ, PRKCI, PRKCZ, PRKCD) (dashed line)
13. CSNK1E leads to AXIN1 (dashed line)
14. CTNNB1 leads to Phosphorylated (with GSK3B:APC complex, P)
15. Phosphorylated leads to Ubiquitin Tagged B - Catenin
16. Ubiquitin Tagged B - Catenin leads to [26S Proteasome Degradation]
17. PAFAH1B1:FBXW2 complex leads to -Catenin
18. TCF-1/LEF leads to (PLAU, CCND1, JUN, CCND3, FOSL1, MYC, CCND2) (promoted by CTNNB1)

Also drawn, without a connecting line: Frizzled Ligands (WNT3A, WNT7A, WNT11, WNT1, WNT5B, WNT2, WNT2B, WNT6, WNT5A, WNT16, WNT4, WNT3, WNT10B, WNT7B, WNT10A); (LRP5, LRP6); (FZD8, FZD10, FZD7, FZD1, FZD9, FZD2); ROR1; KREMEN1; RYK; ROR2

Gene products (66): DVL3, RHOA, RAC1, PLAU, PRKCB, PRKCH, FRAT1, GSK3B, APC, WNT3A, FZD3, MAPK9, CSNK1E, CCND1, LDLR, FZD8, PRKD1, WNT7A, WNT11, WNT1, PRKCA, JUN, LRP5, FZD10, FZD7, PPP2R5C, WNT5B, CTNNB1, WNT2, PRKCE, WNT2B, SFRP4, PRKCG, PAFAH1B1, DVL2, WNT6, CCND3, WNT5A, ROR1, FZD1, LRP6, KREMEN1, WNT16, FZD6, RYK, WNT4, PPP2R5E, WNT3, AXIN1, WNT10B, PRKCQ, FZD5, WNT7B, DVL1, PRKCI, WNT10A, FOSL1, MAPK10, MYC, PRKCZ, CCND2, FZD9, FBXW2, PRKCD, FZD2, ROR2

Linked pathways: 26S Proteasome Degradation; Apoptosis
Diagram labels: DKK1; Recruitment to Unknown; Ubiquitin Conjugating Enzyme; Nucleus; Transcriptional Activation
Notes on components:
- GSK3B: MOUSE:KG38 MOUSE
References:
- Nusse R (2005) Wnt signaling in disease and in development. Cell Res. PMID 15686623